Organism: Homo sapiens
Source: CORUM
Cell line: T47D breast cancer cells
Purification: anti bait coimmunoprecipitation
Reference: PMID 15020686

Subunits (4):
- SRC (SRC proto-oncogene, non-receptor tyrosine kinase): Proto-oncogene tyrosine-protein kinase Src
- PIK3R1 (phosphoinositide-3-kinase regulatory subunit 1): Phosphatidylinositol 3-kinase regulatory subunit alpha
- BCAR1 (BCAR1 scaffold protein, Cas family member): Breast cancer anti-estrogen resistance protein 1
- ESR1 (estrogen receptor 1): Estrogen receptor

Complex: BCAR1-ESR1-PIK3R1-SRC complex
The authors suggest that estradiol triggers association of ER-alpha, c-Src, the p85 subunit of PI 3-kinase (PI3K) and p130Cas in a macromolecular complex and activates the c-Src kinase leading to p130Cas-dependent Erk1/2 phosphorylation (PMID: 15020686).
Synonyms: p130Cas-ER-alpha-cSrc-kinase- PI3-kinase p85-subunit complex
Functions: regulation of DNA-templated transcription; protein phosphorylation; estrogen receptor signaling pathway; regulation of ERK1 and ERK2 cascade; cellular response to estrogen stimulus
Drugs: The clinically approved drugs both, dasatinib and bosutinib, are Src/Abl kinase inhibitor drugs and induce anti-inflammatory macrophages by inhibiting the salt-inducible kinases (PMID: 24692691; 25351958). Dasatinib potently inhibits the proliferation of many Triple-negative breast cancer (TNBC) cell lines. Bosutinib reduced the efficacy of Dasatinib in triple-negative breast cancer cell lines (PMID: 24692691).
